an N-fatty acyl-taurine + H2O = taurine + a fatty acid
Rhea reaction RHEA:63152

Left side:
- an N-fatty acyl-taurine [fatty acid-taurine conjugate(1−)]: CHEBI:132040; formula C3H5NO4SR, charge -1; SMILES *C(=O)NCCS(=O)(=O)[O-]
- H2O [water]: CHEBI:15377; formula H2O, charge 0; SMILES O
Right side:
- taurine [taurine zwitterion]: CHEBI:507393; formula C2H7NO3S, charge 0; SMILES [NH3+]CCS(=O)(=O)[O-]
- a fatty acid [fatty acid anion]: CHEBI:28868; formula CO2R, charge -1; SMILES *C(=O)[O-]
Reaction SMILES (left to right): *C(=O)NCCS(=O)(=O)[O-].[H]O[H]>>[NH3+]CCS(=O)(=O)[O-].*C(=O)[O-]
Status: approved, chemically balanced.
General form of 3 reaction(s):
- N-tetracosanoyl-taurine + H2O = tetracosanoate + taurine (RHEA:63140)
- N-docosanoyl-taurine + H2O = docosanoate + taurine (RHEA:63156)
- N-(15Z-tetracosenoyl)-taurine + H2O = (15Z)-tetracosenoate + taurine (RHEA:63160)

Literature: PMID:15533037
